L-161982
organism not stated, Comparative Toxicogenomics Database, MeSH C508711

Interactions in context:
- L-161982 binds to and results in decreased activity of PTGER4 protein (PMID 16360148, 16396944, 18297109)
- [L-161982 binds to and results in decreased activity of PTGER4 protein] inhibits the reaction [Misoprostol results in increased susceptibility to Formaldehyde] (PMID 16360148)
- [L-161982 binds to and results in decreased activity of PTGER4 protein] which results in decreased susceptibility to Formaldehyde (PMID 16360148)
